Causal activity model. Organism: Danio rerio.

1. activity of npc1 [mutant phenotype: PMID 34061502]
   is causally upstream of or within lipid metabolic process [mutant phenotype: PMID 34061502]

2. activity of npc1 [mutant phenotype: PMID 34061502]
   is causally upstream of or within lipid storage [mutant phenotype: PMID 34061502]

Gene products: npc1

Model: Lipid storage enabled by npc1 Drer